MNXR118391: quercetagetin 7-glucoside 6-O-methyltransferase

Reaction: S-adenosyl-L-homocysteine + H(+) + patulitrin = S-adenosyl-L-methionine + Quercetagitrin
Mass and charge balanced.
EC numbers: 2.1.1

The same reaction in each source database:
- MetaCyc RXN-13901 (quercetagetin 7-glucoside 6-O-methyltransferase): S-adenosyl-L-methionine + quercetagetin 7-O-glucoside => patulitrin + S-adenosyl-L-homocysteine + H+
- ModelSEED rxn48216 (quercetagetin 7-glucoside 6-O-methyltransferase): S-Adenosyl-L-methionine + quercetagetin 7-O-glucoside = S-Adenosyl-homocysteine + H+ + 2-(3,4-dihydroxyphenyl)-3,5-dihydroxy-6-methoxy-4-oxo-4H-chromen-7-yl beta-D-glucopyranoside
